HCRTR1 (Homo sapiens): relations recorded in PhosphoSitePlus

HCRTR1 has its phosphorylation controlled by SRC [PMID 18198212].